A drug

Properties:
* Component: (Sodium rabeprazole | Rabeprazole), (Amoxicillin hydrate | Amoxicillin), Clarithromycin

Efficacy:
* Antibacterial

Metabolism:
* Enzyme: CYP2C19, CYP3A4

Interactions:
* CYP inhibition: CYP3A4
* Transporter inhibition: ABCB1

Class:
* Metabolizing enzyme substrate
* DG01639  CYP2C19 substrate
* DG01633  CYP3A/CYP3A4 substrate
* DG02913  CYP3A4 substrate
* Metabolizing enzyme inhibitor
* DG02852  CYP3A/CYP3A4 inhibitor
* DG01522  CYP3A4 inhibitor
* Transporter inhibitor
* DG01622  ABCB1 inhibitor

The drug described above: Rabeprazole, amoxicillin and clarithromycin
KEGG drug D10519
Also called: Rabecure (TN)

Classification:
* Anatomical Therapeutic Chemical (ATC) classification > A ALIMENTARY TRACT AND METABOLISM > A02 DRUGS FOR ACID RELATED DISORDERS > A02B DRUGS FOR PEPTIC ULCER AND GASTRO-OESOPHAGEAL REFLUX DISEASE (GORD) > A02BD Combinations for eradication of Helicobacter pylori > A02BD12 Rabeprazole, amoxicillin and clarithromycin
* Drug groups > Metabolizing enzyme substrate > DG01639  CYP2C19 substrate
* Drug groups > Metabolizing enzyme substrate > DG01633  CYP3A/CYP3A4 substrate > DG02913  CYP3A4 substrate
* Drug groups > Metabolizing enzyme inhibitor > DG02852  CYP3A/CYP3A4 inhibitor > DG01522  CYP3A4 inhibitor
* Drug groups > Transporter inhibitor > DG01622  ABCB1 inhibitor
* Antimicrobials > Antibacterials > Cell wall biosynthesis inhibitor, beta-lactam > Combination for eradication of H. pylori
* Drug metabolizing enzymes and transporters [br08309.html] > Drug metabolizing enzymes
* Drug metabolizing enzymes and transporters [br08309.html] > Drug transporters

Comment:
* Rabeprazole sodium is a substrate of CYP2C19 and CYP3A4.
* Clarithromycin is an inhibitor and a substrate of CYP3A4, and it is an inhibitor of P-gp.
* ATC code: A02BD12

Cross-references:
* PubChem: 254741481
